Maleic acid
Organism: Homo sapiens

Receptors in cell-cell communication lists:
- SUCNR1 (Succinate receptor 1): listed by MetaLinksDB; metabolite activation